Possible Homo sapiens genes, matched automatically to the figure's text: PKD2, PDP1, PDC, CHPT1

Caption: Scheme of carbohydrate and fatty acids metabolism. Arrows represent the flow of the metabolic pathways, and dashed lines indicate the stimulation or inhibition of Vpr/PPARβ/δ on the metabolites in the pathway. The inhibitory effect of Vpr/PPARβ/δ on pyruvate catabolism is mediated by reduced PDC activity. Abbreviation: NADH, reduced nicotinamide adenine dinucleotide.
Paper: HIV-1 Vpr Enhances PPARβ/δ-Mediated Transcription, Increases PDK4 Expression, and Reduces PDC Activity. Shashi Shrivastav, et al. Mol Endocrinol. 2013 Sep;27(9):1564-1576. PMC3753422, F10
Pathway figure: Scheme of carbohydrate and fatty acids metabolism
